Organism: Mycolicibacterium gilvum (strain PYR-GCK) (Mycobacterium gilvum (strain PYR-GCK))

Member: Thymidylate synthase, gene thyA (Mflv_4007), UniProt A4TCI9, EC 2.1.1.45
  dUMP + (6R)-5,10-methylene-5,6,7,8-tetrahydrofolate = 7,8-dihydrofolate + dTMP [RHEA:12104]
  Location: Cytoplasm
  Evidence for the pathway: by sequence model
Member: Flavin-dependent thymidylate synthase, gene thyX (Mflv_4001), UniProt A4TCJ4, EC 2.1.1.148
  dUMP + (6R)-5,10-methylene-5,6,7,8-tetrahydrofolate + NADPH + H(+) = dTMP + (6S)-5,6,7,8-tetrahydrofolate + NADP(+) [RHEA:29043]
  Cofactors: FAD
  Evidence for the pathway: by sequence model

Pathway: dTTP biosynthesis (pyrimidine metabolism) in Mycolicibacterium gilvum (strain PYR-GCK) (Mycobacterium gilvum (strain PYR-GCK)).
